methyllycaconitine
Periplaneta americana, Comparative Toxicogenomics Database, MeSH C054634

Effects on cell and tissue processes:
- methyllycaconitine results in increased negative regulation of acetylcholine-gated cation channel activity, in Ganglia, Invertebrate, Neurons, Cells, Cultured (PMID 27514662)
